COL6A2 (collagen, type VI, alpha 2)
Signalling relations curated in SPIKE. Organism: Homo sapiens.

Interacts with: DISC1 (Y2H) [PMID 17145710]